Organism: Janthinobacterium sp. (strain Marseille) (Minibacterium massiliensis)

Sub-pathway: protoheme from protoporphyrin-IX
Step 1 of 1: Ferrochelatase, gene hemH (mma_2885), UniProt A6T228, EC 4.98.1.1
  heme b + 2 H(+) = protoporphyrin IX + Fe(2+) [RHEA:22584]
  Location: Cytoplasm
  Function: Catalyzes the ferrous insertion into protoporphyrin IX.
  Evidence for the pathway: by sequence model

Pathway: protoheme biosynthesis (porphyrin-containing compound metabolism) in Janthinobacterium sp. (strain Marseille) (Minibacterium massiliensis).
